Lactate and lactylation regulate the vascular smooth muscle cell (VSMC) phenotype and vascular pathology
Lactate metabolism and lactylation: Therapeutic and pre-clinical implications in neovascularization in peripheral artery disease. Sheng-Quan Chen, et al. J Pharm Anal. 2026 Apr;16(4). PMC13122688, F4

Lactate and lactylation regulate the vascular smooth muscle cell (VSMC) phenotype and vascular pathology. Left panel (light blue): Lactate promotes the phenotypic switch of VSMCs from contractile to synthetic, contributing to atherosclerosis (AS) and calcification. The κ-opioid receptor (κ-OR) agonist U50488H inhibits 6-phosphofructo-2-kinase (PFKFB3) expression and reduces lactate production, and alleviates calcification. Oxidized low-density lipoprotein (oxLDL) enhances pyruvate kinase M2 (PKM2)-mediated glycolysis, promoting VSMC proliferation and migration. Lactate also upregulates G protein-coupled receptor 81 (GPR81) and suppresses the miR-23b/SMAD family member 3 (Smad3) axis, further facilitating phenotypic switching. Right panel (pink): Tumor necrosis factor (TNF) receptor-associated protein 1 (TRAP1) promotes glycolysis and lactate generation, leading to H3K12 lactylation, senescence-associated secretion phenotype (SASP) activation, and VSMC senescence. The lactylation of SRY-related HMG-box 10 (Sox10) induces macrophage-like transdifferentiation and vascular inflammation, which can be attenuated by regulator of G protein signaling 5 (RGS5) via the inhibition of the phosphatidylinositol 3-kinase (PI3K)/protein kinase B (Akt)/Sox10 pathway. Nuclear receptor subfamily 4 group A member 3 (NR4A3) promotes aldolase A (ALDOA) and phosphofructokinase (PFK) liver type (PFKL) transcription, increasing histone H3 lysine 18 (H3K18) lactylation, Phospho1 expression, and vascular calcification. β-GP: β-glycerophosphate; hiPSCs: human induced pluripotent stem cells; PGC-1α: peroxisome proliferator-activated receptor-γ coactivator-1α; MCTs: monocarboxylic acid transporters; H3K12la: histone H3 lysine 12 lactylation; la: lactylation; Cd74: CD74 antigen (invariant polypeptide of major histocompatibility complex, class II antigen-associated); C3: complement C3; Lyz2: lysozyme 2

Possible Homo sapiens genes, matched automatically to the figure's text: PFKFB3, MIR23B, SOX10, TRAP1, RGS5, CD74, NR4A3, C3, SMAD3, ALDOA, PFKL, PHOSPHO1
